L-tryptophan degradation V (side chain pathway) (MetaCyc pathway; reactions matched in BKMS-react)

-  (EC 1.1.1); alcohol dehydrogenase (EC 1.1.1.1) [Homo sapiens ADH1A, ADH1B, ADH1C, ADH6, ADH7, ADH5; Mus musculus Adh1, Adh7, Adh5; Saccharomyces cerevisiae S288C ADH1, ADH2, ADH3, ADH4, ADH5, SFA1; Escherichia coli K-12 yiaY, adhE, adhP, eutG, frmA; Arabidopsis thaliana ADH1, At1g22430, At1g22440, At1g32780, At1g64710, At4g22110, At5g24760, At5g42250, ADH2]; indole-3-acetaldehyde reductase (NADH) (EC 1.1.1.190); aldose reductase (EC 1.1.1.21) [Homo sapiens AKR1B1; Mus musculus Akr1b7, Akr1b8, Akr1b1; Saccharomyces cerevisiae S288C GRE3]: (indol-3-yl)ethanol + NAD+ = (indol-3-yl)acetaldehyde + NADH + H+
   note: natural substrates
   ids: KEGG R02679; MetaCyc 1.1.1.190-RXN,RXN-5603_WOP; SABIO-RK 2574; BRENDA BR29244
-  (EC 1.1.1); indole-3-acetaldehyde reductase (NADPH) (EC 1.1.1.191); alcohol dehydrogenase (NADP+) (EC 1.1.1.2) [Homo sapiens AKR1A1, AKR7A3; Mus musculus Akr1a1; Saccharomyces cerevisiae S288C ADH6, ADH7, YPR1; Escherichia coli K-12 ahr, dkgA, dkgB, gpr, yahK, yeaE, yqhD]; aldose reductase (EC 1.1.1.21) [Homo sapiens AKR1B1; Mus musculus Akr1b7, Akr1b8, Akr1b1; Saccharomyces cerevisiae S288C GRE3]: (indol-3-yl)ethanol + NADP+ = (indol-3-yl)acetaldehyde + NADPH + H+
   note: natural substrates
   ids: KEGG R02680; MetaCyc 1.1.1.191-RXN,RXN-5603; SABIO-RK 2575; BRENDA BR29245
- tryptophan 2'-dioxygenase (EC 1.13.99.3): (indol-3-yl)ethanol + dioxygen + H2O = (indol-3-yl)glycol + hydrogen peroxide
   note: natural substrates
   ids: MetaCyc RXN-5423
- xanthine dehydrogenase (EC 1.17.1.4) [Homo sapiens XDH; Mus musculus Xdh; Escherichia coli K-12 xdhA, xdhB; Arabidopsis thaliana XDH1, XDH2; Bacillus subtilis subsp. subtilis str. 168 pucA, pucC, pucD, pucE]; aldehyde dehydrogenase (NAD+) (EC 1.2.1.3) [Homo sapiens ALDH1A1, ALDH1B1, ALDH3A2, ALDH3B2, ALDH7A1, ALDH9A1, ALDH2; Mus musculus Aldh1a1, Aldh1a7, Aldh1b1, Aldh3a2, Aldh3b2, Aldh3b3, Aldh7a1, Aldh9a1, Aldh2; Saccharomyces cerevisiae S288C ALD2, ALD3, HFD1; Arabidopsis thaliana ALDH22A1, ALDH2B4, ALDH2B7, ALDH2C4, ALDH3F1, ALDH3H1, ALDH3I1, ALDH7B4; Bacillus subtilis subsp. subtilis str. 168 ywdH, aldX, dhaS, aldY]; phenylacetaldehyde dehydrogenase (EC 1.2.1.39) [Escherichia coli K-12 feaB]; aldehyde dehydrogenase [NAD(P)+] (EC 1.2.1.5) [Homo sapiens ALDH3A1, ALDH3B1; Mus musculus Aldh3a1, Aldh3b1; Saccharomyces cerevisiae S288C ALD4]; L-glutamate gamma-semialdehyde dehydrogenase (EC 1.2.1.88) [Homo sapiens ALDH4A1; Mus musculus Aldh4a1; Saccharomyces cerevisiae S288C PUT2; Escherichia coli K-12 putA; Arabidopsis thaliana ALDH12A1; Bacillus subtilis subsp. subtilis str. 168 putC, rocA]: indole-3-acetaldehyde + NAD+ + H2O = indole-3-acetate + NADH + H+
   note: natural substrates
   ids: KEGG R02678; MetaCyc RXN-10715,RXN-5581_WOP; SABIO-RK 2573; BRENDA BS231578
-  (EC 1.13.99): L-tryptophan + dioxygen + H2O + H+ = (indol-3-yl)acetaldehyde + ammonium + CO2 + hydrogen peroxide
   note: natural substrates
   ids: MetaCyc RXN-5402
-  (EC 1.1.3.M5): (2R)-2-hydroxy-2-(indol-3-yl)acetaldehyde + dioxygen = (indol-3-yl)glyoxal + hydrogen peroxide
   note: natural substrates
   ids: MetaCyc RXN-5403
- tryptophan 2'-dioxygenase (EC 1.13.99.3): (indol-3-yl)acetate + dioxygen + H2O = (2R)-2-hydroxy-2-(indol-3-yl)acetate + hydrogen peroxide
   note: natural substrates
   ids: MetaCyc RXN-5421
- tryptophan 2'-dioxygenase (EC 1.13.99.3): (indol-3-yl)acetaldehyde + dioxygen + H2O = (2R)-2-hydroxy-2-(indol-3-yl)acetaldehyde + hydrogen peroxide
   note: natural substrates
   ids: MetaCyc RXN-5422
-  (EC 1.1.3.M5): (2R)-2-hydroxy-2-(indol-3-yl)acetate + dioxygen = 2-(indol-3-yl)-2-oxoacetate + hydrogen peroxide
   note: natural substrates
   ids: MetaCyc RXN-5441
-  (EC 1.1.3.M5): (indol-3-yl)glycol + dioxygen = 2-hydroxy-1-(indol-3-yl)ethanone + hydrogen peroxide
   note: natural substrates
   ids: MetaCyc RXN-5443
-  (EC 1.2.1): (2R)-2-hydroxy-2-(indol-3-yl)acetaldehyde + H2O + oxidized electron carrier = (2R)-2-hydroxy-2-(indol-3-yl)acetate + reduced two electron carrier + H+
   note: natural substrates, generic
   ids: MetaCyc RXN-5442
-  (EC 1.2.1): (indol-3-yl)glyoxal + H2O + oxidized electron carrier = 2-(indol-3-yl)-2-oxoacetate + reduced two electron carrier + H+
   note: natural substrates, generic
   ids: MetaCyc RXN-5445
- aldehyde dehydrogenase [NAD(P)+] (EC 1.2.1.5) [Homo sapiens ALDH3A1, ALDH3B1; Mus musculus Aldh3a1, Aldh3b1; Saccharomyces cerevisiae S288C ALD4]: (indol-3-yl)acetaldehyde + NADP+ + H2O = (indol-3-yl)acetate + NADPH + H+
   note: natural substrates
   ids: MetaCyc RXN-5581
- alcohol dehydrogenase (EC 1.1.1.1) [Homo sapiens ADH1A, ADH1B, ADH1C, ADH6, ADH7, ADH5; Mus musculus Adh1, Adh7, Adh5; Saccharomyces cerevisiae S288C ADH1, ADH2, ADH3, ADH4, ADH5, SFA1; Escherichia coli K-12 yiaY, adhE, adhP, eutG, frmA; Arabidopsis thaliana ADH1, At1g22430, At1g22440, At1g32780, At1g64710, At4g22110, At5g24760, At5g42250, ADH2]: (indol-3-yl)glycol + NAD+ = (2R)-2-hydroxy-2-(indol-3-yl)acetaldehyde + NADH + H+
   note: natural substrates
   ids: MetaCyc RXN-5424
-  (EC 1.1.1): 2-hydroxy-1-(indol-3-yl)ethanone + NAD+ = (indol-3-yl)glyoxal + NADH + H+
   note: natural substrates
   ids: MetaCyc RXN-5444
Gene names in square brackets are Swiss-Prot proteins with that EC number.